Disorders of transmembrane transporters

Organism: Homo sapiens
Source: Reactome R-HSA-5619115

Proteins with transporting functions can be roughly classified into 3 categories: ATP hydrolysis-coupled pumps, ion channels, and transporters. Pumps utilize the energy released by ATP hydrolysis to power the movement of substrates across the membrane against their electrochemical gradient. Channels in their open state can transfer substrates (ions or water) down their electrochemical gradient at an extremely high efficiency (up to 108 s-1). Transporters facilitate the movement of a specific substrate either against or with their concentration gradient at a lower speed (about 102 -104 s-1); as generally believed, conformational change of the transporter protein is involved in the transfer process. Diseases caused by defects in these transporter proteins are detailed in this section. Disorders associated with ABC transporters and SLC transporters are annotated here (Dean 2005).
PMID: 16399363

Part of: Disease
Sub-pathways:
- ABC transporter disorders
- SLC transporter disorders

Genes (sub-pathways included) (163): AAAS, ABCA1, ABCA12, ABCA3, ABCB11, ABCB4, ABCB6, ABCC2, ABCC6, ABCC8, ABCC9, ABCD1, ABCD4, ABCG5, ABCG8, ADRM1, APOA1, AVP, AVPR1A, AVPR1B, AVPR2, BSG, CFTR, CP, DERL1, DERL2, DERL3, ERLEC1, ERLIN1, ERLIN2, GCK, GCKR, HEPH, HK1, KCNJ11, LMBRD1, NDC1, NUP107, NUP133, NUP153, NUP155, NUP160, NUP188, NUP205, NUP210, NUP214, NUP35, NUP37, NUP42, NUP43, NUP50, NUP54, NUP58, NUP62, NUP85, NUP88, NUP93, NUP98, OS9, POM121, POM121C, PSMA1, PSMA2, PSMA3, PSMA4, PSMA5, PSMA6, PSMA7, PSMB1, PSMB2, PSMB3, PSMB4, PSMB5, PSMB6, PSMB7, PSMC1, PSMC2, PSMC3, PSMC4, PSMC5, PSMC6, PSMD1, PSMD11, PSMD12, PSMD13, PSMD14, PSMD2, PSMD3, PSMD6, PSMD7, PSMD8, RAE1, RANBP2, RHAG, RNF185, RNF5, RPS27A, SEC13, SEH1L, SEL1L, SEM1, SLC11A2, SLC12A1, SLC12A3, SLC12A6, SLC16A1, SLC17A5, SLC17A8, SLC1A1, SLC1A3, SLC20A2, SLC22A12, SLC22A5, SLC24A1, SLC24A4, SLC24A5, SLC26A2, SLC26A3, SLC26A4, SLC27A4, SLC29A3, SLC2A1, SLC2A10, SLC2A2, SLC2A9, SLC33A1, SLC34A1, SLC34A2, SLC34A3, SLC35A1, SLC35A2, SLC35A3, SLC35C1, SLC36A2, SLC39A4, SLC3A1, SLC3A2, SLC40A1, SLC4A1, SLC4A4, SLC5A1, SLC5A2, SLC5A5, SLC5A7, SLC67A1, SLC6A14, SLC6A19, SLC6A2, SLC6A20, SLC6A3, SLC6A5, SLC7A7, SLC7A9, SLC9A6, SLC9A9, SLCO1B1, SLCO1B3, SLCO2A1, TPR, UBA52, UBB, UBC, VCP